A biochemical reaction

## Equation
(R)-5-Phosphomevalonate + ATP <=> Isopentenyl phosphate + ADP + Orthophosphate + CO2

## Compounds
* ATP (C00002, C10H16N5O13P3)
* ADP (C00008, C10H15N5O10P2)
* Orthophosphate (C00009, H3PO4)
* CO2 (C00011, CO2)
* (R)-5-Phosphomevalonate (C01107, C6H13O7P)
* Isopentenyl phosphate (C20345, C5H11O4P)

## Substrate-product pairs
* ATP / ADP (RC00002)
* (R)-5-Phosphomevalonate / Isopentenyl phosphate (RC00453)

## Pathways
* Terpenoid backbone biosynthesis (map00900)
* Metabolic pathways (map01100)
* Biosynthesis of secondary metabolites (map01110)

## Modules
* C5 isoprenoid biosynthesis, mevalonate pathway, archaea (M00849)

The reaction described above: ATP:phosphomevalonate carboxy-lyase (adding ATP; isopentenyl-phosphate-forming)
KEGG reaction R10561

## Enzymes
* phosphomevalonate decarboxylase (EC 4.1.1.99)

## Orthologs
* phosphomevalonate decarboxylase (pmd, K17942)

## Cross-references
* RHEA: 40958
